Identification of the key flavonoid and lipid synthesis proteins in the pulp of two sea buckthorn cultivars at different developmental stages
Identification of the key flavonoid and lipid synthesis proteins in the pulp of two sea buckthorn cultivars at different developmental stages. Wei Du, et al. BMC Plant Biol. 2022;22:299. PMC9205118, F6

Comparison of key proteins in the flavonoid synthesis pathway between SJ and XE at different developmental stages. The pattern under each enzyme is representative of the ratio of the protein content between SJ and XE cultivars. Left: XE 30 DAF/SJ 30 DAF, middle XE 50 DAF/SJ 50 DAF, right: XE 70 DAF/SJ 70 DAF. This graph was modified from a KEGG map (ko00940, ko00941 and ko00944) []
